CTP biosynthesis via salvage pathway in Staphylococcus aureus (strain USA300 / TCH1516)

Class: Pyrimidine metabolism

Sub-pathway: CTP from cytidine
Step 1 of 3: Uridine kinase, gene udk (USA300HOU_1611), UniProt A8Z4E9, EC 2.7.1.48
  uridine + ATP = UMP + ADP + H(+) [RHEA:16825]
  cytidine + ATP = CMP + ADP + H(+) [RHEA:24674]
  Location: Cytoplasm
  Evidence for the pathway: by sequence model
